DC precursor
Organism: Homo sapiens
Source: CellTypist, cell subtype

Members (8):
- ANKRD34B, CLEC10A, IRF8, KIAA0087, PCLAF, RNASE2, TRAV24, TRBV10-2